Lrrfip1: innate immunity interactions
Curated in InnateDB. Organism: Mus musculus.

Lrrfip1 interacts with Ctnnb1 (physical association). coimmunoprecipitation, macrophage, ascites, PMID 20453844